SynGO synapse annotation of Cdh23
GO-CAM causal activity model. Organism: Mus musculus.
Rationale: The work uses antibodies designed to recognize a unique splice variant or one recognizing the predicted intracellular C-terminal common to all splice variants. Immunoreactivities overlap with synaptic marker PSD-95 in the retina and with SNAP-25 with auditory and vestibular system. This place the immunoreactivity in synaptic regions occupied by photoreceptor and hair cells. The quality and/or difficulty of generating antibody controls, the complexity of the gene splicing and the definition of synaptic staining suggest evidence for synaptic staining.. Experimental description: Material and methods: immunohistology of mouse retina.........Immunofluorescence of mouse inner ear..... Primate tissue was also used in the publication but figures used for the annotation were from mice.
Gene products: Cdh23

Annotated activities:
1. activity of Cdh23 [PMID 19756182]
   occurs in: synapse (part of photoreceptor ribbon synapse) [PMID 19756182]
2. activity of Cdh23 [PMID 19756182]
   occurs in: synapse (part of cochlear hair cell ribbon synapse) [PMID 19756182]